Pathway figure: Biosynthetic pathway of the flavonoids of grapes
Paper: The Effect of Light Intensity on the Expression of Leucoanthocyanidin Reductase in Grapevine Calluses and Analysis of Its Promoter Activity. Jing Cheng, et al. Genes (Basel). 2020 Oct;11(10):1156. PMC7600843, F1

Caption: Biosynthetic pathway of the flavonoids of grapes []. The enzyme names are abbreviated as follows: CHS, chalcone synthase; CHI, chalcone isomerase; F3H, flavanone 3-hydroxylase; F3′H, flavonoid 3′-hydroxylase; F3′5′H, flavonoid 3′,5′-hydroxylase; FLS, flavonol synthase; DFR, dihydroflavonol 4-reductase; LAR, leucoanthocyanidin reductase; ANS, anthocyanidin synthetase; ANR, anthocyanidin reductase; 3GT, flavonoid-3-O-glucosyl transferase. R1 and R2 are H or OH.
